(S)-3-hydroxypalmitoyl-CoA (Homo sapiens): relations recorded in Recon X
The pairs below are inferred automatically from reactions and complexes. Any citations are for those, not for the pair itself.

(S)-3-hydroxypalmitoyl-CoA is produced from (E)-hexadec-2-enoyl-CoA(4-) [PMID 1550553, 8012501, 8188243]; 3-hydroxyhexadecanoylcarnitine [PMID 44]; FAD [PMID 9510849]; coenzyme A(4-) [PMID 44]; palmitoyl-CoA(4-) [PMID 9510849].
(S)-3-hydroxypalmitoyl-CoA is used to produce 3-hydroxyhexadecanoylcarnitine [PMID 44]; 3-oxopalmitoyl-CoA(4-) [PMID 1550553, 1651711, 7150615, 8188243, 8687463, 9553139 and 2 more]; coenzyme A(4-) [PMID 44].
(S)-3-hydroxypalmitoyl-CoA reacts with (R)-carnitine [PMID 44].